Mitochondrial pathway: Lipoate insertion
Species: Mus musculus
Database: MitoCarta3.0 (Rath et al. 2021, PMID:33174596)
Parent terms: is a Lipid metabolism

Members (4):
- Gcsh (glycine cleavage system protein H (aminomethyl carrier)): (matrix)
- Lipt2 (lipoyl(octanoyl) transferase 2 (putative)): (matrix)
- Lias (lipoic acid synthetase): (matrix)
- Lipt1 (lipoyltransferase 1): (matrix)
